Pathway: chorismate biosynthesis
Organism: Escherichia coli O9:H4 (strain HS)

Class: Metabolic intermediate biosynthesis

Sub-pathway: chorismate from D-erythrose 4-phosphate and phosphoenolpyruvate
Step 2 of 7: 3-dehydroquinate synthase, gene aroB (EcHS_A3585), UniProt A8A5J6, EC 4.2.3.4
  7-phospho-2-dehydro-3-deoxy-D-arabino-heptonate = 3-dehydroquinate + phosphate [RHEA:21968]
  Cofactors: Co(2+), Zn(2+), NAD(+)
  Location: Cytoplasm
  Function: Catalyzes the conversion of 3-deoxy-D-arabino-heptulosonate 7-phosphate (DAHP) to dehydroquinate (DHQ).
  Evidence for the pathway: by sequence model
Step 3 of 7: 3-dehydroquinate dehydratase, gene aroD (EcHS_A1774), UniProt A8A0N9, EC 4.2.1.10
  3-dehydroquinate = 3-dehydroshikimate + H2O [RHEA:21096]
  Evidence for the pathway: by sequence model
Step 4 of 7: Shikimate dehydrogenase (NADP(+)), gene aroE (EcHS_A3475), UniProt A8A586, EC 1.1.1.25
  shikimate + NADP(+) = 3-dehydroshikimate + NADPH + H(+) [RHEA:17737]
  Function: Involved in the biosynthesis of the chorismate, which leads to the biosynthesis of aromatic amino acids. Catalyzes the reversible NADPH linked reduction of 3-dehydroshikimate (DHSA) to yield shikimate (SA).
  Evidence for the pathway: by sequence model
Step 4 of 7: Quinate/shikimate dehydrogenase, gene ydiB (EcHS_A1773), UniProt A8A0N8, EC 1.1.1.282
  L-quinate + NAD(+) = 3-dehydroquinate + NADH + H(+) [RHEA:22364]
  L-quinate + NADP(+) = 3-dehydroquinate + NADPH + H(+) [RHEA:18425]
  shikimate + NADP(+) = 3-dehydroshikimate + NADPH + H(+) [RHEA:17737]
  shikimate + NAD(+) = 3-dehydroshikimate + NADH + H(+) [RHEA:17741]
  Evidence for the pathway: by sequence model
Step 5 of 7: Shikimate kinase 1, gene aroK (EcHS_A3586), UniProt A8A5J7, EC 2.7.1.71
  shikimate + ATP = 3-phosphoshikimate + ADP + H(+) [RHEA:13121]
  Cofactors: Mg(2+)
  Location: Cytoplasm
  Function: Catalyzes the specific phosphorylation of the 3-hydroxyl group of shikimic acid using ATP as a cosubstrate.
  Evidence for the pathway: by sequence model
Step 5 of 7: Shikimate kinase 2, gene aroL (EcHS_A0456), UniProt A7ZX38, EC 2.7.1.71
  shikimate + ATP = 3-phosphoshikimate + ADP + H(+) [RHEA:13121]
  Cofactors: Mg(2+)
  Location: Cytoplasm
  Evidence for the pathway: by sequence model
Step 6 of 7: 3-phosphoshikimate 1-carboxyvinyltransferase, gene aroA (EcHS_A1014), UniProt A7ZYL1, EC 2.5.1.19
  3-phosphoshikimate + phosphoenolpyruvate => 5-O-(1-carboxyvinyl)-3-phosphoshikimate + phosphate [RHEA:21256]
  Location: Cytoplasm
  Evidence for the pathway: by sequence model
Step 7 of 7: Chorismate synthase, gene aroC (EcHS_A2481), UniProt A8A2J9, EC 4.2.3.5
  5-O-(1-carboxyvinyl)-3-phosphoshikimate = chorismate + phosphate [RHEA:21020]
  Cofactors: FMNH2
  Function: Catalyzes the anti-1,4-elimination of the C-3 phosphate and the C-6 proR hydrogen from 5-enolpyruvylshikimate-3-phosphate (EPSP) to yield chorismate, which is the branch point compound that serves as the starting substrate for the three terminal pathways of aromatic amino acid biosynthesis. This reaction introduces a second double bond into the aromatic ring system.
  Evidence for the pathway: by sequence model
